Automatic matches of the figure's words to Homo sapiens gene names (unchecked): TLR9, TLR8, TLR7, IRAK4, TRAF6, TAB2, TAB1, IRF3, IL6, PTGS2, TLR2, MYD88, TLR4

Caption: M.tb-derived ligands (LAM, 19 kDa protein, heat shock proteins 65 and 71, and M.tb DNA) bind to TLR2, 4 and 9 and recruit adaptor protein MyD88 (myloid differentiation primary protein 88) to the TLR receptor complex, which associates with IRAK1 and 4 (IL-1R-associated kinase). TRAF6 (tumor necrosis factor receptor-associated factor 6) is also recruited to the receptor complex following phosphorylation of IRAK1 by IRAK4. Association of TRAF6-IRAK complex with TAK1 (transforming growth factor-β-activated kinase) and TAB1 and 2 (TAK-binding protein 1 and 2) induces activation of TAK1 that phosphorylates IKK complex [inhibitor of nuclear factor-κB (IκB)-kinase complex] consisting of three subunits IKKα, β and γ. IKK complex phosphorylates IκB leading to its dissociation from NF-κB complex followed by translocation of NF-κB into the nucleus where NF-κB binds and activates target genes. In addition to MyD88, ligand binding to TLR4 recruits adaptor protein TRIF [Toll/IL-1R (TIR)-domain-containing adaptor protein inducing interferon-β], which associates with TBK1 (TANK-binding kinase 1) leading to the phosphorylation of IRF3 (interferon regulatory factor 3). Phosphorylated IRF3 translocates to the nucleus and induces production of Type I IFNs (–). DEP suppress M.tb-induced expression of target genes IL6, IL1A and PTGS2 via MyD88-dependent and Type I IFNs via MyD88-independent pathways. DEP-mediated downregulation of expression of TLR4, TLR7 and NF-κB target genes and Type I IFNs is shown by downward arrows.
Paper: Suppression of the NF-κB Pathway by Diesel Exhaust Particles Impairs Human Antimycobacterial Immunity. Srijata Sarkar, et al. J Immunol. ;188(6):2778-2793. PMC3293992, Figure 11
Pathway figure: Suppression of the NFKB Pathway by Diesel Exhaust Particles Impairs Human Antimycobacterial Immunity
